Possible Homo sapiens genes, matched automatically to the figure's text: SUMO1, CTNNB1, HMGA2, RRM2

Caption: Thyroid hormone-induced interference with resveratrol-induced antiproliferation is blocked by tetrac and its nanoparticulate analog. Signal transduction pathways are involved in resveratrol-induced antiproliferation and thyroid hormone-mediated proliferation in cancer cells. Thyroid hormones, as T4, in physiological concentrations, stimulate cancer cell proliferation via the hormone receptor site on integrin αvβ3, on the cell surface. Activated ERK1/2 (pERK1/2) is required for hormone-dependent cell proliferation, as shown by the ERK1/2 cascade inhibition by the selective inhibitor, PD98059. A distinct receptor for the stilbene is also present on integrin αvβ3, through which resveratrol activates ERK1/2 and induces nuclear cyclooxygenase (COX-2) accumulation. Phosphorylated ERK1/2, induced by resveratrol, also translocates into the cell nucleus and complexes with inducible COX-2 in resveratrol-treated cancer cells. This is an essential upstream step in the induction by resveratrol of p53 phosphorylation at Ser-15, and consequent p53-dependent antiproliferation. Blocking resveratrol-induced nuclear accumulation of COX-2 inhibits p53 phosphorylation and antiproliferation. T4 inhibits the formation of the intranuclear pERK1/2-COX-2–p53 complex and consequent p53-dependent antiproliferation. The mechanism by which T4 inhibits the generation of pERK1/2–COX-2–p53 nuclear complexes in resveratrol-exposed cells is not yet known. Although the activation of ERK1/2 induced by hormones and resveratrol is additive, the competition for pools of ERK1/2 between thyroid hormones and resveratrol appears to divert kinases to the cell proliferation pathway, and may play an important role in the inhibition by T4 of resveratrol's pro-apoptotic action. Tetrac inhibits the expression of β-catenin and HMGA2, and NDAT inhibits the expression of RRM2, which is caused by resveratrol. In addition, both tetrac and NDAT activate the expression of Chibby, which binds to β-catenin and blocks its transcriptional activities. Thus, tetrac or NDAT may restore pro-apoptotic activity of resveratrol that has been lost due to the actions of endogenous thyroid hormones. Abbreviations: COX-2, cyclooxygenase-2; HMGA2, high mobility group AT-hook 2; tetrac/NDAT, tetraiodothyroacetic acid/nano–diamino–tetrac; RRM2, ribonucleoside diphosphate reductase subunit M2; Chibby, nuclear protein that directly binds to β-catenin and antagonizes its transcriptional activity; SUMO-2, small ubiquitin-related modifier-2.
Paper: Biological Mechanisms by Which Antiproliferative Actions of Resveratrol Are Minimized. Yih Ho, et al. Nutrients. 2017 Oct;9(10):1046. PMC5691663, F1
Pathway figure: Thyroid hormone-induced interference with resveratrol-induced antiproliferation is blocked by tetrac and its nanoparticulate analog
